A KEGG ortholog group

The ortholog described above: small acid-soluble spore protein M (minor)
KEGG ortholog K06430
Symbol: sspM

[Genes in model organisms]
Bacillus subtilis subsp. subtilis 168: sspM
